Pathway: protein lipoylation via endogenous pathway
Organism: Thermoanaerobacter pseudethanolicus (strain ATCC 33223 / 39E) (Clostridium thermohydrosulfuricum)

Class: Protein modification

Sub-pathway: protein N(6)-(lipoyl)lysine from octanoyl-[acyl-carrier-protein]
Step 1 of 2: Octanoyltransferase, gene lipB (Teth39_0786), UniProt B0K8D0, EC 2.3.1.181
  octanoyl-[ACP] + L-lysyl-[protein] = N(6)-octanoyl-L-lysyl-[protein] + holo-[ACP] + H(+) [RHEA:17665]
  Location: Cytoplasm
  Evidence for the pathway: by sequence model
